Organism: Homo sapiens
Source: CollecTRI2
Regulator class: DNA-binding transcription factor
Content: signed links from curated resources and from text mining of abstracts (ExTRI2); counts in brackets are statements of an increase or a decrease

Activated targets (57):
- ADAM19 (ADAM metallopeptidase domain 19): ExTRI2; PMID 36890812
- BHLHE40 (basic helix-loop-helix family member e40): ExTRI2; PMID 36890812
- CDKN2A (cyclin dependent kinase inhibitor 2A): ExTRI2, HTRI; PMID 19340300, 24157551
- CXCL16 (C-X-C motif chemokine ligand 16): ExTRI2; PMID 25631336
- CXCR4 (C-X-C motif chemokine receptor 4): ExTRI2 (2 up, 0 down); PMID 26936919
- DNPH1 (2'-deoxynucleoside 5'-phosphate N-hydrolase 1): ExTRI2, NTNU Curated (4 up, 0 down); PMID 18726892
- ERBB2 (erb-b2 receptor tyrosine kinase 2): ExTRI2, NTNU Curated (7 up, 1 down); PMID 12112028, 12713734
- FGF10 (fibroblast growth factor 10): NTNU Curated (4 up, 0 down); PMID 25109552
- FOXQ1 (forkhead box Q1): ExTRI2; PMID 33174020
- GHR (growth hormone receptor): ExTRI2; PMID 36562110
- GJA5 (gap junction protein alpha 5): ExTRI2; PMID 27775552, 29967479
- GLYATL1 (glycine-N-acyltransferase like 1): ExTRI2 (2 up, 0 down); PMID 31376196
- GRIN2C (glutamate ionotropic receptor NMDA type subunit 2C): ExTRI2, NTNU Curated (4 up, 0 down); PMID 22586091
- HAS2 (hyaluronan synthase 2): ExTRI2 (2 up, 0 down); PMID 27318148
- HES5 (hes family bHLH transcription factor 5): Pavlidis2021 (0 up, 2 down); PMID 22735158
- HPSE (heparanase): ExTRI2; PMID 12584571
- ITGB3 (integrin subunit beta 3): ExTRI2; PMID 18794142
- KIT (KIT proto-oncogene, receptor tyrosine kinase): ExTRI2 (5 up, 0 down); PMID 25865047, 25572173, 28438610, 36778918, 36936869
- KLF7 (KLF transcription factor 7): ExTRI2; PMID 36890812
- KLK3 (kallikrein related peptidase 3): ExTRI2; PMID 19789348
- KRT15 (keratin 15): ExTRI2; PMID 10616204
- MAG (myelin associated glycoprotein): ExTRI2; PMID 36110998
- MET (MET proto-oncogene, receptor tyrosine kinase): ExTRI2; PMID 36109787
- METTL3 (methyltransferase 3, N6-adenosine-methyltransferase complex catalytic subunit): ExTRI2; PMID 35032557
- MITF (melanocyte inducing transcription factor): ExTRI2; PMID 20160028
- MMP1 (matrix metallopeptidase 1): ExTRI2, NTNU Curated (10 up, 0 down); PMID 11593430, 14550555, 23774214, 34367411, 33174020, 37870957
- MMP3 (matrix metallopeptidase 3): ExTRI2, NTNU Curated (4 up, 0 down); PMID 12054346
- MMP7 (matrix metallopeptidase 7): ExTRI2, NTNU Curated (5 up, 0 down); PMID 23076342, 25479232, 23774214
- MRC1 (mannose receptor C-type 1): ExTRI2; PMID 36936869
- MUC4 (mucin 4, cell surface associated): NTNU Curated; PMID 12855694
- NAB2 (NGFI-A binding protein 2): ExTRI2, NTNU Curated (2 up, 0 down); PMID 18096076
- NRG1 (neuregulin 1): ExTRI2; PMID 27707970
- PDE3A (phosphodiesterase 3A): ExTRI2 (2 up, 0 down); PMID 36936869
- PLAU (plasminogen activator, urokinase): ExTRI2, NTNU Curated (3 up, 0 down); PMID 12054346
- PSEN1 (presenilin 1): ExTRI2, GOA, NTNU Curated (2 up, 0 down); PMID 12750007, 12928043
- PSMD10 (proteasome 26S subunit, non-ATPase 10): ExTRI2; PMID 28883898
- PTK2 (protein tyrosine kinase 2): ExTRI2 (2 up, 0 down); PMID 36109787
- RUNX2 (RUNX family transcription factor 2): ExTRI2; PMID 36110998
- SCN5A (sodium voltage-gated channel alpha subunit 5): ExTRI2; PMID 27775552, 29967479
- SEMA5A (semaphorin 5A): ExTRI2; PMID 33097800
- SLTM (SAFB like transcription modulator): ExTRI2; PMID 36109787
- SMAD3 (SMAD family member 3): ExTRI2; PMID 31160676
- SMAD4 (SMAD family member 4): ExTRI2; PMID 31160676
- SMAD7 (SMAD family member 7): ExTRI2, NTNU Curated (8 up, 0 down); PMID 12947087
- SNAI1 (snail family transcriptional repressor 1): ExTRI2 (3 up, 0 down); PMID 24100634
- SPARC (secreted protein acidic and cysteine rich): ExTRI2 (2 up, 0 down); PMID 27318148
- TBX19 (T-box transcription factor 19): ExTRI2; PMID 21622576
- TERT (telomerase reverse transcriptase): ExTRI2, NTNU Curated (4 up, 0 down); PMID 14673140, 23284306
- TGFB1 (transforming growth factor beta 1): ExTRI2; PMID 12947087
- TH (tyrosine hydroxylase): ExTRI2, NTNU Curated; PMID 20357122, 17394138
- TIAM1 (TIAM Rac1 associated GEF 1): ExTRI2, NTNU Curated (3 up, 0 down); PMID 22586091
- TP53 (tumor protein p53): ExTRI2; PMID 24157551
- TWIST1 (twist family bHLH transcription factor 1): ExTRI2 (4 up, 0 down); PMID 32296610
- TXNDC12 (thioredoxin domain containing 12): ExTRI2; PMID 36936869
- TYRO3 (TYRO3 protein tyrosine kinase): ExTRI2; PMID 28438610
- USP32 (ubiquitin specific peptidase 32): ExTRI2; PMID 36725886
- YAP1 (Yes1 associated transcriptional regulator): ExTRI2 (2 up, 0 down); PMID 26731476, 34367411

Repressed targets (7):
- AR (androgen receptor): ExTRI2, TRRUST (1 up, 1 down); PMID 17505060, 19789348, 25631336, 23817021
- ASCL1 (achaete-scute family bHLH transcription factor 1): ExTRI2; PMID 22735158, 34430591
- BRAF (B-Raf proto-oncogene, serine/threonine kinase): ExTRI2; PMID 32944951
- CHEK1 (checkpoint kinase 1): ExTRI2; PMID 25653093
- HOXB13 (homeobox B13): ExTRI2; PMID 25631336
- NKX3-1 (NK3 homeobox 1): ExTRI2; PMID 25631336
- POMC (proopiomelanocortin): ExTRI2, NTNU Curated (5 up, 1 down); PMID 21622576, 10554359

Targets with no sign in the literature, given a positive sign by the database's default rules (25):
- ACSL3 (acyl-CoA synthetase long chain family member 3): ExTRI2; PMID 18594527
- ATP8A2 (ATPase phospholipid transporting 8A2): ExTRI2; PMID 22904677
- CACNA1D (calcium voltage-gated channel subunit alpha1 D): ExTRI2; PMID 22904677
- CAT (catalase): TRRUST; PMID 19763505
- CDH5 (cadherin 5): ExTRI2; PMID 18628953
- DYM (dymeclin): NTNU Curated; PMID 12855694
- FKBP10 (FKBP prolyl isomerase 10): ExTRI2; PMID 25479232, 22904677
- GLYATL2 (glycine-N-acyltransferase like 2): ExTRI2; PMID 22904677
- GRPR (gastrin releasing peptide receptor): ExTRI2; PMID 26097883, 22904677
- HLA-DMB (major histocompatibility complex, class II, DM beta): ExTRI2; PMID 22904677
- KCNH8 (potassium voltage-gated channel subfamily H member 8): ExTRI2; PMID 22904677
- KCTD10 (potassium channel tetramerization domain containing 10): ExTRI2; PMID 23977394
- LGALS1 (galectin 1): ExTRI2; PMID 32797637
- MIR383 (microRNA 383): ExTRI2; PMID 32797637
- MSH3 (mutS homolog 3): ExTRI2; PMID 35032557
- NKX2-5 (NK2 homeobox 5): ExTRI2; PMID 27775552
- NR2F2 (nuclear receptor subfamily 2 group F member 2): ExTRI2; PMID 15541767
- PDE3B (phosphodiesterase 3B): ExTRI2; PMID 22904677
- PTPRZ1 (protein tyrosine phosphatase receptor type Z1): ExTRI2; PMID 31381204
- TBX6 (T-box transcription factor 6): ExTRI2; PMID 33174020
- TDRD1 (tudor domain containing 1): ExTRI2; PMID 22904677
- TGFBR2 (transforming growth factor beta receptor 2): NTNU Curated; PMID 10749119
- TMEM45B (transmembrane protein 45B): ExTRI2; PMID 22904677
- TMPRSS2 (transmembrane serine protease 2): ExTRI2; PMID 23512661, 24445296
- VEGFA (vascular endothelial growth factor A): ExTRI2; PMID 18726892

Regulator: ETV1 (ETS variant transcription factor 1)
